Curated chemical-gene interactions, Comparative Toxicogenomics Database (part 6 of 6)
Organism: Mus musculus

- [the compound affects cellular response to xenobiotic stimulus] which results in increased abundance of Choline, in Liver (PMID 30145421)
- [the compound affects cellular response to xenobiotic stimulus] which results in increased abundance of Creatine, in Liver (PMID 30145421)
- [the compound affects cellular response to xenobiotic stimulus] which results in increased abundance of Glutamic Acid, in Liver (PMID 30145421)
- [the compound affects cellular response to xenobiotic stimulus] which results in increased abundance of Glutamine, in Liver (PMID 30145421)
- [the compound affects cellular response to xenobiotic stimulus] which results in increased abundance of Inosine, in Liver (PMID 30145421)
- [the compound affects cellular response to xenobiotic stimulus] which results in increased abundance of Isoleucine, in Liver (PMID 30145421)
- [the compound affects cellular response to xenobiotic stimulus] which results in increased abundance of Leucine, in Liver (PMID 30145421)
- [the compound affects cellular response to xenobiotic stimulus] which results in increased abundance of Lipids, in Liver (PMID 30145421)
- [the compound affects cellular response to xenobiotic stimulus] which results in increased abundance of Lysine, in Liver (PMID 30145421)
- [the compound affects cellular response to xenobiotic stimulus] which results in increased abundance of Phosphorylcholine, in Liver (PMID 30145421)
- [the compound affects cellular response to xenobiotic stimulus] which results in increased abundance of Valine, in Liver (PMID 30145421)
- the compound results in increased cholesterol biosynthetic process, in Liver (PMID 30145421)
- the compound affects choline metabolic process, in Liver (PMID 31778932)
- [the compound affects choline metabolic process] which results in decreased abundance of Choline, in Liver (PMID 31778932)
- the compound results in decreased chondrocyte differentiation, in Embryo, Mammalian, Forelimb, Cells, Cultured (PMID 34850234)
- the compound affects chromosome organization involved in meiotic cell cycle, in Oocytes (PMID 31881267)
- the compound results in increased creatine kinase activity, in Plasma (PMID 35561261)
- the compound results in increased detection of oxidative stress, in Ovary (PMID 32742594)
- the compound results in increased detection of oxidative stress, in Embryo, Mammalian (PMID 37286763)
- the compound results in increased detection of oxidative stress (PMID 35561261)
- the compound results in increased detection of oxidative stress, in Liver (PMID 35561261)
- [the compound results in increased detection of oxidative stress] which results in decreased activity of CAT protein, in Ovary (PMID 32742594)
- [the compound results in increased detection of oxidative stress] which results in decreased expression of ND1 mRNA, in Embryo, Mammalian (PMID 37286763)
- [the compound results in increased detection of oxidative stress] which results in decreased glutathione peroxidase activity, in Ovary (PMID 32742594)
- [the compound results in increased detection of oxidative stress] which results in decreased superoxide dismutase activity, in Ovary (PMID 32742594)
- [the compound results in increased detection of oxidative stress] which results in increased abundance of Malondialdehyde, in Liver (PMID 35561261)
- [the compound results in increased detection of oxidative stress] which results in increased abundance of Reactive Oxygen Species, in Embryo, Mammalian (PMID 37286763)
- [the compound results in increased detection of oxidative stress] which results in increased activity of CAT protein, in Liver (PMID 35561261)
- [the compound results in increased detection of oxidative stress] which results in increased glutathione peroxidase activity, in Liver (PMID 35561261)
- the compound results in increased developmental process involved in reproduction, in Vagina (PMID 30629253)
- the compound results in increased developmental process involved in reproduction, in Genitalia, Female (PMID 31132128)
- the compound affects DNA methylation, in Liver (PMID 31683443)
- the compound results in increased DNA methylation on cytosine, in Spermatocytes, Cell Line (PMID 30196065)
- the compound affects dopamine metabolic process, in Placenta (PMID 32071231)
- [the compound affects dopamine metabolic process] which results in increased abundance of Dopamine, in Placenta (PMID 32071231)
- the compound affects D-ribose metabolic process, in Placenta (PMID 32071231)
- [the compound affects D-ribose metabolic process] which results in increased abundance of Ribose, in Placenta (PMID 32071231)
- the compound results in increased eating behavior (PMID 29909315)
- the compound results in decreased embryonic cleavage, in Oocytes (PMID 33476676)
- the compound results in decreased embryonic cleavage, in Embryo, Mammalian (PMID 37286763)
- the compound results in decreased endochondral ossification, in Embryo, Mammalian, Forelimb, Cells, Cultured (PMID 34850234)
- the compound affects enteric nervous system development, in Myenteric Plexus (PMID 36615857)
- the compound affects enteric nervous system development, in Colon, Submucous Plexus (PMID 36615857)
- [the compound affects enteric nervous system development] which results in decreased generation of neurons, in Colon, Submucous Plexus (PMID 36615857)
- the compound affects epigenetic regulation of gene expression, in Testis, Germ Cells (PMID 31532523)
- the compound affects epigenetic regulation of gene expression, in Liver (PMID 31683443)
- the compound affects estradiol secretion, in Serum (PMID 31532523)
- [the compound results in increased estradiol secretion] which results in increased abundance of Estradiol, in Serum (PMID 31132128)
- the compound affects estrous cycle, in Genitalia, Female (PMID 31132128)
- the compound affects fatty acid biosynthetic process, in Liver (PMID 30145421)
- [the compound affects fatty acid biosynthetic process] which results in increased abundance of behenic acid, in Liver (PMID 30145421)
- [the compound affects fatty acid biosynthetic process] which results in increased abundance of Palmitic Acid, in Liver (PMID 30145421)
- [the compound affects fatty acid biosynthetic process] which results in increased abundance of stearic acid, in Liver (PMID 30145421)
- the compound affects fatty acid metabolic process, in Placenta (PMID 32071231)
- the compound affects fatty acid metabolic process, in Colon (PMID 38908815)
- [the compound affects fatty acid metabolic process] which results in decreased abundance of 5-octadecenoic acid, in Placenta (PMID 32071231)
- [the compound affects fatty acid metabolic process] which results in decreased abundance of Docosahexaenoic Acids, in Placenta (PMID 32071231)
- [the compound affects fatty acid metabolic process] which results in decreased abundance of Oleic Acid, in Colon (PMID 38908815)
- [the compound affects fatty acid metabolic process] which results in decreased abundance of Palmitic Acid, in Placenta (PMID 32071231)
- [the compound affects fatty acid metabolic process] which results in decreased abundance of stearic acid, in Placenta (PMID 32071231)
- the compound results in increased feeding behavior (PMID 35561261)
- the compound affects female mating behavior (PMID 31132128)
- the compound results in decreased female pregnancy, in Genitalia, Female (PMID 30629253)
- the compound affects ganglion development, in Stomach, Myenteric Plexus, Neurons (PMID 36982030)
- the compound affects ganglion development, in Stomach, Submucous Plexus, Neurons (PMID 36982030)
- the compound results in decreased germ cell development, in Germ Cells (PMID 29741722)
- the compound results in decreased germ cell development, in Testis (PMID 31532523)
- [Glucose co-treated with the compound] results in decreased glucagon secretion, in Pancreas, Glucagon-Secreting Cells, Cell Line, Tumor (PMID 36674557)
- the compound results in increased glucose import across plasma membrane, in 3T3 Cells (PMID 25111128)
- the compound affects glutathione metabolic process, in Liver (PMID 31778932)
- [the compound affects glutathione metabolic process] which results in decreased abundance of Glutathione, in Liver (PMID 31778932)
- the compound results in decreased glutathione peroxidase activity, in Ovary (PMID 32742594)
- the compound results in increased glutathione peroxidase activity, in Liver (PMID 35561261)
- the compound affects glycolate metabolic process, in Placenta (PMID 32071231)
- [the compound affects glycolate metabolic process] which results in decreased abundance of glycolic acid, in Placenta (PMID 32071231)
- the compound affects histamine metabolic process, in Liver (PMID 31778932)
- [the compound affects histamine metabolic process] which results in increased abundance of Histamine, in Liver (PMID 31778932)
- the compound affects histone H3-K27 demethylation, in Oocytes (PMID 33476676)
- the compound results in increased histone H3-K27 methylation, in Oocytes (PMID 31881267)
- the compound affects host-mediated regulation of intestinal microbiota composition, in Feces (PMID 33078840)
- the compound affects inosine metabolic process, in Liver (PMID 31778932)
- [the compound affects inosine metabolic process] which results in increased abundance of Inosine, in Liver (PMID 31778932)
- the compound results in increased lactate dehydrogenase activity, in Plasma (PMID 35561261)
- the compound results in increased lipid biosynthetic process, in 3T3-L1 Cells (PMID 30959087)
- the compound results in decreased lipid catabolic process, in 3T3 Cells (PMID 25111128)
- the compound promotes the reaction [[Dexamethasone co-treated with 1-Methyl-3-isobutylxanthine co-treated with INS1 protein] results in increased lipid droplet formation], in 3T3-L1 Cells (PMID 32220626)
- the compound results in increased lipid droplet formation, in Hepatocytes (PMID 35561261)
- the compound affects lipid metabolic process, in 3T3-L1 Cells, Adipocytes (PMID 31820560)
- [the compound affects lipid metabolic process] which results in increased abundance of Lipids, in 3T3-L1 Cells, Adipocytes (PMID 31820560)
- the compound results in increased lipid oxidation, in Liver (PMID 29199064)
- the compound results in increased lipid oxidation, in Arteries (PMID 39793866)
- [the compound results in increased lipid oxidation] which results in increased abundance of Malondialdehyde, in Liver (PMID 29199064)
- [the compound results in increased lipid oxidation] which results in increased abundance of Malondialdehyde, in Arteries (PMID 39793866)
- the compound results in increased macrophage migration, in Colon (PMID 38908815)
- [Metronidazole co-treated with Ampicillin co-treated with Neomycin] inhibits the reaction [the compound results in increased macrophage migration], in Colon (PMID 38908815)
- the compound affects male anatomical structure morphogenesis, in Mammary Glands, Animal (PMID 31201878)
- [the compound affects male anatomical structure morphogenesis] which results in increased mammary gland duct morphogenesis, in Mammary Glands, Animal (PMID 31201878)
- the compound results in increased mammary duct terminal end bud growth, in Mammary Glands, Animal (PMID 29526645)
- the compound results in increased mammary gland bud morphogenesis, in Mammary Glands, Animal (PMID 29526645)
- the compound results in increased mammary gland development, in Mammary Glands, Animal (PMID 30102602)
- the compound promotes the reaction [Ethinyl Estradiol results in increased mammary gland duct morphogenesis], in Mammary Glands, Animal (PMID 31201878)
- the compound results in decreased maternal process involved in parturition, in Genitalia, Female (PMID 30629253)
- the compound affects mating (PMID 30629253)
- the compound results in increased meiotic spindle disassembly, in Oocytes (PMID 31881267)
- the compound results in decreased metaphase plate congression, in Oocytes (PMID 33476676)
- the compound results in decreased mitochondrion organization, in Embryo, Mammalian, Mitochondria (PMID 37286763)
- [the compound results in decreased mitochondrion organization] which results in decreased expression of ND1 mRNA, in Embryo, Mammalian, Mitochondria (PMID 37286763)
- the compound affects monounsaturated fatty acid biosynthetic process, in Liver (PMID 30145421)
- the compound results in decreased multicellular organism growth, in Body Regions (PMID 36310694)
- [2,3-bis(4-hydroxyphenyl)-propionitrile results in increased susceptibility to [bisphenol A co-treated with 4,4'-bisphenol F co-treated with the compound]] which results in increased negative regulation of cell population proliferation, in Spermatocytes, Cell Line (PMID 30196065)
- [2,3-bis(4-hydroxyphenyl)-propionitrile results in increased susceptibility to the compound] which results in increased negative regulation of cell population proliferation, in Spermatocytes, Cell Line (PMID 30196065)
- [4,4',4''-(4-propyl-((1)H)-pyrazole-1,3,5-triyl) tris-phenol co-treated with [bisphenol A co-treated with 4,4'-bisphenol F co-treated with the compound]] results in increased negative regulation of cell population proliferation, in Spermatocytes, Cell Line (PMID 30196065)
- [4,4',4''-(4-propyl-((1)H)-pyrazole-1,3,5-triyl) tris-phenol co-treated with the compound] results in increased negative regulation of cell population proliferation, in Spermatocytes, Cell Line (PMID 30196065)
- [bisphenol A co-treated with 4,4'-bisphenol F co-treated with the compound] promotes the reaction [2,3-bis(4-hydroxyphenyl)-propionitrile results in increased negative regulation of cell population proliferation], in Spermatocytes, Cell Line (PMID 30196065)
- the compound promotes the reaction [2,3-bis(4-hydroxyphenyl)-propionitrile results in increased negative regulation of cell population proliferation], in Spermatocytes, Cell Line (PMID 30196065)
- [RTKI cpd co-treated with the compound] results in increased negative regulation of cell population proliferation, in Spermatocytes, Cell Line (PMID 30196065)
- the compound results in increased negative regulation of flagellated sperm motility, in Spermatozoa (PMID 29741722)
- the compound results in increased negative regulation of flagellated sperm motility, in Testis (PMID 31532523)
- the compound results in increased negative regulation of glutathione peroxidase activity, in Liver (PMID 29199064)
- the compound results in increased negative regulation of histone H3-K9 dimethylation, in Testis, Germ Cells (PMID 31532523)
- the compound results in increased negative regulation of histone H3-K9 trimethylation, in Testis, Germ Cells (PMID 31532523)
- the compound results in increased negative regulation of oocyte maturation, in Oocytes (PMID 33476676)
- the compound inhibits the reaction [Ethinyl Estradiol results in increased negative regulation of organ growth], in Seminal Vesicles (PMID 31201878)
- the compound results in increased negative regulation of superoxide dismutase activity, in Liver (PMID 29199064)
- [the compound affects neuron cellular homeostasis] which results in decreased expression of SLC18A3 protein, in Myenteric Plexus, Jejunum, Neurons (PMID 39000048)
- [the compound affects neuron cellular homeostasis] which results in decreased expression of SLC18A3 protein, in Submucous Plexus, Jejunum, Neurons (PMID 39000048)
- [the compound affects neuron cellular homeostasis] which results in increased expression of GAL protein, in Myenteric Plexus, Jejunum, Neurons (PMID 39000048)
- [the compound affects neuron cellular homeostasis] which results in increased expression of GAL protein, in Submucous Plexus, Jejunum, Neurons (PMID 39000048)
- [the compound affects neuron cellular homeostasis] which results in increased expression of NOS1 protein, in Myenteric Plexus, Jejunum, Neurons (PMID 39000048)
- [the compound affects neuron cellular homeostasis] which results in increased expression of NOS1 protein, in Submucous Plexus, Jejunum, Neurons (PMID 39000048)
- [the compound affects neuron cellular homeostasis] which results in increased expression of TAC1 protein, in Myenteric Plexus, Jejunum, Neurons (PMID 39000048)
- [the compound affects neuron cellular homeostasis] which results in increased expression of TAC1 protein, in Submucous Plexus, Jejunum, Neurons (PMID 39000048)
- [the compound affects neuron cellular homeostasis] which results in increased expression of VIP protein, in Myenteric Plexus, Jejunum, Neurons (PMID 39000048)
- [the compound affects neuron cellular homeostasis] which results in increased expression of VIP protein, in Submucous Plexus, Jejunum, Neurons (PMID 39000048)
- the compound affects nitrate metabolic process, in Plasma (PMID 39793866)
- [the compound affects nitrate metabolic process] which results in decreased abundance of Nitrates, in Plasma (PMID 39793866)
- the compound results in decreased osteoblast differentiation, in Embryo, Mammalian, Forelimb, Cells, Cultured (PMID 34850234)
- the compound results in decreased ovarian follicle development, in Genitalia, Female (PMID 30629253)
- the compound affects ovulation cycle process, in Genitalia, Female (PMID 30629253)
- the compound affects placenta development, in Placenta (PMID 32071231)
- the compound results in increased positive regulation of apoptotic process, in Testis (PMID 29741722)
- the compound results in increased positive regulation of cell death, in Spermatocytes, Cell Line (PMID 30196065)
- the compound inhibits the reaction [Lipopolysaccharides results in increased positive regulation of cell population proliferation], in Spleen, B-Lymphocytes (PMID 32023790)
- [Fulvestrant co-treated with 4-(6-bromo-1,3-benzodioxol-5-yl)-3a,4,5,9b-3H-cyclopenta(c)quinoline co-treated with the compound] results in increased positive regulation of cell population proliferation, in Spermatocytes, Cell Line (PMID 30196065)
- [RTKI cpd co-treated with U 0126 co-treated with the compound] results in increased positive regulation of cell population proliferation, in Spermatocytes, Cell Line (PMID 30196065)
- [U 0126 co-treated with [bisphenol A co-treated with 4,4'-bisphenol F co-treated with the compound]] results in increased positive regulation of cell population proliferation, in Spermatocytes, Cell Line (PMID 30196065)
- the compound results in increased positive regulation of cholesterol biosynthetic process, in Blood (PMID 38588857)
- the compound results in increased positive regulation of estradiol secretion, in Serum (PMID 29741722)
- 2-chloro-5-nitrobenzanilide inhibits the reaction [[the compound co-treated with 1-Methyl-3-isobutylxanthine co-treated with INS protein] results in increased positive regulation of fat cell differentiation], in 3T3-L1 Cells (PMID 27273607)
- [the compound co-treated with 1-Methyl-3-isobutylxanthine co-treated with INS protein] results in increased positive regulation of fat cell differentiation, in 3T3-L1 Cells (PMID 27273607)
- [the compound co-treated with 1-Methyl-3-isobutylxanthine co-treated with INS protein] results in increased positive regulation of lipid storage, in 3T3-L1 Cells (PMID 27273607)
- the compound results in increased positive regulation of macrophage chemotaxis, in Heart (PMID 28903498)
- the compound results in increased positive regulation of mammary gland epithelial cell proliferation, in Mammary Glands, Animal (PMID 29526645)
- the compound results in increased positive regulation of mitochondrial membrane permeability, in Spermatocytes, Cell Line (PMID 30196065)
- the compound results in increased positive regulation of myoblast fusion, in Myoblasts, Cell Line (PMID 32750123)
- the compound results in increased positive regulation of nitric oxide biosynthetic process, in Blood, Serum (PMID 38369087)
- the compound results in increased positive regulation of progesterone biosynthetic process, in Leydig Cells, Cell Line (PMID 25576683)
- the compound results in increased positive regulation of testosterone secretion, in Serum (PMID 30629253)
- the compound results in increased positive regulation of T-helper cell differentiation, in Spleen, CD4-Positive T-Lymphocytes (PMID 32911021)
- the compound results in increased positive regulation of thyroid-stimulating hormone secretion, in Blood, Serum (PMID 37487893)
- the compound results in increased positive regulation of triglyceride biosynthetic process, in Blood (PMID 38588857)
- the compound affects regulation of actin filament organization, in Testis, Spermatogonia, Cells, Cultured, Actin Cytoskeleton (PMID 31750923)
- the compound affects regulation of bile acid metabolic process, in Feces (PMID 33078840)
- the compound results in increased regulation of cell cycle, in Testis, Spermatogonia, Cells, Cultured (PMID 31750923)
- the compound results in increased regulation of cell population proliferation, in Spermatocytes, Cell Line (PMID 30196065)
- the compound affects regulation of DNA biosynthetic process, in Testis, Spermatogonia, Cells, Cultured (PMID 31750923)
- the compound affects regulation of myoblast differentiation, in Myoblasts, Cell Line (PMID 32750123)
- the compound affects regulation of nucleus organization, in Testis, Spermatogonia, Cells, Cultured, Cell Nucleus (PMID 31750923)
- the compound results in decreased response to estrogen, in Seminal Vesicles (PMID 31201878)
- the compound results in increased response to estrogen, in Mammary Glands, Animal (PMID 31201878)
- the compound affects serotonin metabolic process, in Placenta (PMID 32071231)
- [the compound affects serotonin metabolic process] which results in decreased abundance of Serotonin, in Placenta (PMID 32071231)
- the compound results in decreased spermatogenesis, in Spermatozoa (PMID 29741722)
- the compound results in decreased spermatogenesis, in Testis (PMID 31532523)
- the compound results in decreased spindle assembly involved in female meiosis, in Oocytes (PMID 33476676)
- the compound affects succinate metabolic process, in Liver (PMID 31778932)
- [the compound affects succinate metabolic process] which results in decreased abundance of Succinic Acid, in Liver (PMID 31778932)
- the compound results in decreased superoxide dismutase activity, in Ovary (PMID 32742594)
- the compound results in decreased superoxide dismutase activity, in Arteries (PMID 39793866)
- the compound affects terpene metabolic process, in Colon (PMID 38908815)
- [the compound affects terpene metabolic process] which results in decreased abundance of madecassic acid, in Colon (PMID 38908815)
- [Metronidazole co-treated with Ampicillin co-treated with Neomycin] inhibits the reaction [[the compound affects terpene metabolic process] which results in decreased abundance of madecassic acid], in Colon (PMID 38908815)
- the compound affects testosterone secretion, in Serum (PMID 31532523)
- the compound results in increased triglyceride biosynthetic process, in 3T3 Cells (PMID 25111128)
- the compound results in increased triglyceride biosynthetic process, in Liver (PMID 30145421)
- the compound affects triglyceride metabolic process, in Liver (PMID 35561261)
- [the compound affects triglyceride metabolic process] which results in increased abundance of Triglycerides, in Liver (PMID 35561261)
- [[Dietary Fats co-treated with the compound] affects triglyceride metabolic process] which results in increased abundance of Triglycerides, in Liver (PMID 31683443)
- the compound results in increased uterine gland development, in Endometrium (PMID 37234927)
- the compound inhibits the reaction [Phenylephrine results in increased vasoconstriction], in Mesenteric Arteries (PMID 36310694)
- the compound promotes the reaction [Acetylcholine inhibits the reaction [Phenylephrine results in increased vasoconstriction]], in Mesenteric Arteries (PMID 36310694)
- NG-Nitroarginine Methyl Ester inhibits the reaction [the compound promotes the reaction [Acetylcholine inhibits the reaction [Phenylephrine results in increased vasoconstriction]]], in Mesenteric Arteries (PMID 36310694)
- the compound promotes the reaction [Acetylcholine results in increased vasodilation], in Aorta (PMID 36310694)
- Fulvestrant inhibits the reaction [the compound promotes the reaction [Acetylcholine results in increased vasodilation]], in Aorta (PMID 36310694)
- NG-Nitroarginine Methyl Ester inhibits the reaction [the compound promotes the reaction [Acetylcholine results in increased vasodilation]], in Aorta (PMID 36310694)

Compound: bisphenol S (MeSH C543008)
